A lipid-related gene of Danio rerio (LIPID MAPS Proteome Database).

Function: Nuclear hormone receptor. Transcription factor that mediates the action of vitamin D3 by controlling the expression of hormone sensitive genes. Regulates transcription of hormone sensitive genes via its association with the WINAC complex, a chromatin-remodeling complex. Plays a central role in calcium homeostasis. {ECO:0000269 PubMed:17218092}.
Similarity: Belongs to the nuclear hormone receptor family. NR1 subfamily. {ECO:0000305}.
Similarity: Contains 1 nuclear receptor DNA-binding domain. {ECO:0000255 PROSITE-ProRule:PRU00407}.
Subcellular Location: Nucleus.
Subunit: Interacts with ncoa1 and possibly other coactivators, leading to a strong increase of transcription of target genes. {ECO:0000269 PubMed:17218092, ECO:0000269 PubMed:17346665}.
Tissue Specificity: Detected in embryo 24 to 48 hours after fertilization and in gastrula. {ECO:0000269 PubMed:17997606}.
GO function: calcitriol receptor activity (IEA); ligand-activated sequence-specific DNA binding RNA polymerase II transcription factor activity (IDA); sequence-specific DNA binding (IEA); steroid hormone receptor activity (IEA); transcription factor binding (IPI); vitamin D binding (IDA); zinc ion binding (IEA)
GO process: calcium ion homeostasis (IMP); intracellular receptor signaling pathway (IDA); ossification (IMP); regulation of transcription, DNA-templated (IDA); transcription, DNA-templated (IDA)
GO component: nucleus (IEA)
Domains: Nuclear hormone receptor, ligand-binding; Nuclear hormone receptor, ligand-binding, core; Steroid hormone receptor; Vitamin D receptor; Zinc finger, NHR/GATA-type; Zinc finger, nuclear hormone receptor-type

Together, these records describe vdra, vitamin D (1,25- dihydroxyvitamin D3) receptor a (Danio rerio).